Pathway figure: Schematic overview of p90RSK-mediated regulation of UBR5-containing miRISC
Paper: The p90 ribosomal S6 kinase–UBR5 pathway controls Toll-like receptor signaling via miRNA-induced translational inhibition of tumor necrosis factor receptor–associated factor 3. Jin Hwa Cho, et al. J Biol Chem. 2017 Jul 14;292(28):11804-11814. PMC5512074, Figure 6
Possible Homo sapiens genes, matched automatically to the figure's text: DDX6, UBR5, TRAF3, TBK1
